Jafri-Rice-Winslow Ventricular Model 1998 (CellML model, repository ComputationalPhysiology/odezoo)

Publication: PMID 9512016

This model is known to run in both OpenCell and COR, and has been curated by Penny Noble of Oxford University. The units have been checked and they are consistent.
ABSTRACT: We construct a detailed mathematical model for Ca2+ regulation in the ventricular myocyte that includes novel descriptions of subcellular mechanisms based on recent experimental findings: 1) the Keizer-Levine model for the ryanodine receptor (RyR), which displays adaptation at elevated Ca2+; 2) a model for the L-type Ca2+ channel that inactivates by mode switching; and 3) a restricted subspace into which the RyRs and L-type Ca2+ channels empty and interact via Ca2+. We add membrane currents from the Luo-Rudy Phase II ventricular cell model to our description of Ca2+ handling to formulate a new model for ventricular action potentials and Ca2+ regulation. The model can simulate Ca2+ transients during an action potential similar to those seen experimentally. The subspace [Ca2+] rises more rapidly and reaches a higher level (10-30 microM) than the bulk myoplasmic Ca2+ (peak [Ca2+]i approximately 1 microM). Termination of sarcoplasmic reticulum (SR) Ca2+ release is predominately due to emptying of the SR, but is influenced by RyR adaptation. Because force generation is roughly proportional to peak myoplasmic Ca2+, we use [Ca2+]i in the model to explore the effects of pacing rate on force generation. The model reproduces transitions seen in force generation due to changes in pacing that cannot be simulated by previous models. Simulation of such complex phenomena requires an interplay of both RyR adaptation and the degree of SR Ca2+ loading. This model, therefore, shows improved behavior over existing models that lack detailed descriptions of subcellular Ca2+ regulatory mechanisms.
The original paper reference is cited below:
Cardiac Calcium Dynamics: The Roles of Ryanodine Receptor Adaptation and Sarcoplasmic Reticulum Load, M. Saleet Jafri, J. Jeremy Rice and Raimond L. Winslow, 1998, Biophysical Journal, 74, 1149-1168. PubMed ID: 9512016

Component membrane
  values: V = -84.1638 mV, R = 8314.5 gas constant units, T = 310 kelvin, F = 96845 faradays constant units, Cm = 0.01 uF per mm2, stim_start = 100 ms, stim_end = 10100 ms, stim_period = 500 ms, stim_duration = 1 ms, stim_amplitude = 0.516289 uA per mm2
  I_stim = {stim_amplitude if time >= stim_start and time <= stim_end and time - stim_start - floor((time - stim_start) / stim_period) * stim_period <= stim_duration; otherwise 0}
  d(V)/dtime = (I_stim - (i_Na + i_Ca_L_Ca + i_Ca_L_K + i_K + i_NaCa + i_K1 + i_Kp + i_p_Ca + i_Na_b + i_Ca_b + i_NaK + i_ns_Ca)) / Cm
Component fast_sodium_current
  values: g_Na = 0.128 mS per mm2
  i_Na = g_Na * m^3 * h * j * (V - E_Na)
  E_Na = R * T / F * ln(Nao / Nai)
Component fast_sodium_current_m_gate
  values: m = 0.0328302
  alpha_m = 0.32 * (V + 47.13) / (1 - exp((-0.1) * (V + 47.13)))
  beta_m = 0.08 * exp((-V) / 11)
  d(m)/dtime = alpha_m * (1 - m) - beta_m * m
Component fast_sodium_current_h_gate
  values: h = 0.988354
  alpha_h = {0.135 * exp((80 + V) / (-6.8)) if V < -40; otherwise 0}
  beta_h = {3.56 * exp(0.079 * V) + 310000 * exp(0.35 * V) if V < -40; otherwise 1 / (0.13 * (1 + exp((V + 10.66) / (-11.1))))}
  d(h)/dtime = alpha_h * (1 - h) - beta_h * h
Component fast_sodium_current_j_gate
  values: j = 0.99254
  alpha_j = {((-127140) * exp(0.2444 * V) - 3.474e-05 * exp((-0.04391) * V)) * (V + 37.78) / (1 + exp(0.311 * (V + 79.23))) if V < -40; otherwise 0}
  beta_j = {0.1212 * exp((-0.01052) * V) / (1 + exp((-0.1378) * (V + 40.14))) if V < -40; otherwise 0.3 * exp((-2.535e-07) * V) / (1 + exp((-0.1) * (V + 32)))}
  d(j)/dtime = alpha_j * (1 - j) - beta_j * j
Component L_type_Ca_channel
  values: P_Ca = 3.375e-05 mm per ms, P_K = 1e-09 mm per ms, i_Ca_L_Ca_half = -0.00458 uA per mm2, O = 9.84546e-21, O_Ca = 0, a = 2, b = 2, g = 2 per ms, f = 0.3 per ms, g_ = 0 per ms, f_ = 0 per ms, omega = 0.01 per ms, C0 = 0.997208, C1 = 6.38897e-05, C2 = 1.535e-09, C3 = 1.63909e-14, C4 = 6.56337e-20, C_Ca0 = 0.00272826, C_Ca1 = 6.99215e-07, C_Ca2 = 6.71989e-11, C_Ca3 = 2.87031e-15, C_Ca4 = 4.59752e-20
  i_Ca_L_Ca = i_Ca_L_Ca_max * y * (O + O_Ca)
  i_Ca_L_K = 1 * p_k * y * (O + O_Ca) * V * F^2 / (R * T) * (Ki * exp(V * F / (R * T)) - Ko) / (exp(V * F / (R * T)) - 1)
  p_k = P_K / (1 + i_Ca_L_Ca_max / i_Ca_L_Ca_half)
  i_Ca_L_Ca_max = 1 * P_Ca * 4 * V * F^2 / (R * T) * (0.001 * exp(2 * V * F / (R * T)) - 0.341 * Cao) / (exp(2 * V * F / (R * T)) - 1)
  alpha = 0.4 * exp((V + 12) / 10)
  beta = 0.05 * exp((V + 12) / (-13))
  alpha_a = alpha * a
  beta_b = beta / b
  gamma = 0.1875 * Ca_SS / 1
  d(C0)/dtime = beta * C1 + omega * C_Ca0 - (4 * alpha + gamma) * C0
  d(C1)/dtime = 4 * alpha * C0 + 2 * beta * C2 + omega / b * C_Ca1 - (beta + 3 * alpha + gamma * a) * C1
  d(C2)/dtime = 3 * alpha * C1 + 3 * beta * C3 + omega / b^2 * C_Ca2 - (beta * 2 + 2 * alpha + gamma * a^2) * C2
  d(C3)/dtime = 2 * alpha * C2 + 4 * beta * C4 + omega / b^3 * C_Ca3 - (beta * 3 + alpha + gamma * a^3) * C3
  d(C4)/dtime = alpha * C3 + g * O + omega / b^4 * C_Ca4 - (beta * 4 + f + gamma * a^4) * C4
  d(O)/dtime = f * C4 - g * O
  d(C_Ca0)/dtime = beta_b * C_Ca1 + gamma * C_Ca0 - (4 * alpha_a + omega) * C_Ca0
  d(C_Ca1)/dtime = 4 * alpha_a * C_Ca0 + 2 * beta_b * C_Ca2 + gamma * a * C1 - (beta_b + 3 * alpha_a + omega / b) * C_Ca1
  d(C_Ca2)/dtime = 3 * alpha_a * C_Ca1 + 3 * beta_b * C_Ca3 + gamma * a^2 * C2 - (beta_b * 2 + 2 * alpha_a + omega / b^2) * C_Ca2
  d(C_Ca3)/dtime = 2 * alpha_a * C_Ca2 + 4 * beta_b * C_Ca4 + gamma * a^3 * C3 - (beta_b * 3 + alpha_a + omega / b^3) * C_Ca3
  d(C_Ca4)/dtime = alpha_a * C_Ca3 + g_ * O_Ca + gamma * a^4 * C4 - (beta_b * 4 + f_ + omega / b^4) * C_Ca4
  d(O_Ca)/dtime = f_ * C_Ca4 - g_ * O_Ca
Component L_type_Ca_channel_y_gate
  values: y = 0.998983
  d(y)/dtime = (y_infinity - y) / tau_y
  y_infinity = 1 / (1 + exp((V + 55) / 7.5)) + 0.1 / (1 + exp((-V + 21) / 6))
  tau_y = 20 + 600 / (1 + exp((V + 30) / 9.5))
Component time_dependent_potassium_current
  values: g_K_max = 0.001128 mS per mm2, P_NaK = 0.01833
  g_K = g_K_max * sqrt(Ko / 5.4)
  E_K = R * T / F * ln((Ko + P_NaK * Nao) / (Ki + P_NaK * Nai))
  i_K = g_K * Xi * X^2 * (V - E_K)
Component time_dependent_potassium_current_X_gate
  values: X = 0.000928836
  alpha_X = 7.19e-05 * (V + 30) / (1 - exp((-0.148) * (V + 30)))
  beta_X = 0.000131 * (V + 30) / (-1 + exp(0.0687 * (V + 30)))
  d(X)/dtime = alpha_X * (1 - X) - beta_X * X
Component time_dependent_potassium_current_Xi_gate
  Xi = 1 / (1 + exp((V - 56.26) / 32.1))
Component time_independent_potassium_current
  values: g_K1_max = 0.0075 mS per mm2
  g_K1 = g_K1_max * sqrt(Ko / 5.4)
  E_K1 = R * T / F * ln(Ko / Ki)
  i_K1 = g_K1 * K1_infinity * (V - E_K1)
Component time_independent_potassium_current_K1_gate
  alpha_K1 = 1.02 / (1 + exp(0.2385 * (V - E_K1 - 59.215)))
  beta_K1 = 0.49124 * (exp(0.08032 * (V + 5.476 - E_K1)) + exp(0.06175 * (V - (E_K1 + 594.31)))) / (1 + exp((-0.5143) * (V - E_K1 + 4.753)))
  K1_infinity = alpha_K1 / (alpha_K1 + beta_K1)
Component plateau_potassium_current
  values: g_Kp = 8.28e-05 mS per mm2
  E_Kp = E_K1
  Kp = 1 / (1 + exp((7.488 - V) / 5.98))
  i_Kp = g_Kp * Kp * (V - E_Kp)
Component Na_Ca_exchanger
  values: k_NaCa = 50 uA per mm2, K_mNa = 87.5 mM, K_mCa = 1.38 mM, k_sat = 0.1, eta = 0.35
  i_NaCa = k_NaCa * 1 / (K_mNa^3 + Nao^3) * 1 / (K_mCa + Cao) * 1 / (1 + k_sat * exp((eta - 1) * V * F / (R * T))) * (exp(eta * V * F / (R * T)) * Nai^3 * Cao - exp((eta - 1) * V * F / (R * T)) * Nao^3 * Cai)
Component sarcolemmal_calcium_pump
  values: K_mpCa = 0.0005 mM, I_pCa = 0.0115 uA per mm2
  i_p_Ca = I_pCa * Cai / (K_mpCa + Cai)
Component sodium_background_current
  values: g_Nab = 1.41e-05 mS per mm2
  E_NaN = E_Na
  i_Na_b = g_Nab * (V - E_NaN)
Component calcium_background_current
  values: g_Cab = 6.032e-05 mS per mm2
  E_CaN = R * T / (2 * F) * ln(Cao / Cai)
  i_Ca_b = g_Cab * (V - E_CaN)
Component sodium_potassium_pump
  values: I_NaK = 0.013 uA per mm2, K_mNai = 10 mM, K_mKo = 1.5 mM
  f_NaK = 1 / (1 + 0.1245 * exp((-0.1) * V * F / (R * T)) + 0.0365 * sigma * exp((-V) * F / (R * T)))
  sigma = 1 / 7 * (exp(Nao / 67.3) - 1)
  i_NaK = I_NaK * f_NaK * 1 / (1 + (K_mNai / Nai)^1.5) * Ko / (Ko + K_mKo)
Component non_specific_calcium_activated_current
  values: K_m_ns_Ca = 0.0012 mM, P_ns_Ca = 1.75e-09 mm per ms
  EnsCa = R * T / F * ln((Ko + Nao) / (Ki + Nai))
  VnsCa = V - EnsCa
  i_ns_Na = I_ns_Na * 1 / (1 + (K_m_ns_Ca / Cai)^3)
  i_ns_K = I_ns_K * 1 / (1 + (K_m_ns_Ca / Cai)^3)
  i_ns_Ca = i_ns_Na + i_ns_K
  I_ns_Na = 1 * P_ns_Ca * 1^2 * VnsCa * F^2 / (R * T) * (0.75 * Nai * exp(VnsCa * F / (R * T)) - 0.75 * Nao) / (exp(VnsCa * F / (R * T)) - 1)
  I_ns_K = 1 * P_ns_Ca * 1^2 * VnsCa * F^2 / (R * T) * (0.75 * Ki * exp(VnsCa * F / (R * T)) - 0.75 * Ko) / (exp(VnsCa * F / (R * T)) - 1)
Component calcium_subsystem
  values: Cai = 9.94893e-11 mM, Ca_SS = 0.000136058 mM, Am = 546.69 per mm, V_myo = 0.92, P_O1 = 0.00119168, P_O2 = 6.30613e-09, P_C1 = 0.762527, P_C2 = 0.236283, v1 = 1.8 per ms, v2 = 5.8e-05 per ms, v3 = 0.0018 mM per ms, nCa = 4, mCa = 3, k_a_plus = 1.215e+10 per mM4 per ms, k_a_minus = 0.1425 per ms, k_b_plus = 4.05e+07 per mM3 per ms, k_b_minus = 1.93 per ms, k_c_plus = 0.018 per ms, k_c_minus = 0.0008 per ms, k_htrpn_plus = 20 per mM per ms, k_htrpn_minus = 6.6e-05 per ms, k_ltrpn_plus = 40 per mM per ms, k_ltrpn_minus = 0.04 per ms, tau_tr = 34.48 ms, Ca_JSR = 1.17504 mM, Ca_NSR = 1.24389 mM, K_mup = 0.0005 mM, K_mCMDN = 0.00238 mM, K_mCSQN = 0.8 mM, tau_xfer = 3.125 ms, HTRPN_tot = 0.14 mM, LTRPN_tot = 0.07 mM, HTRPNCa = 0.13598 mM, LTRPNCa = 0.00635 mM, CSQN_tot = 15 mM, CMDN_tot = 0.05 mM
  V_SS = 5.828e-05 * V_myo
  V_NSR = 0.081 * V_myo
  V_JSR = 0.00464 * V_myo
  J_rel = v1 * RyR_open * (Ca_JSR - Ca_SS)
  RyR_open = P_O1 + P_O2
  d(P_C1)/dtime = (-k_a_plus) * Ca_SS^nCa * P_C1 + k_a_minus * P_O1
  d(P_O1)/dtime = k_a_plus * Ca_SS^nCa * P_C1 - (k_a_minus * P_O1 + k_b_plus * Ca_SS^mCa * P_O1 + k_c_plus * P_O1) + k_b_minus * P_O2 + k_c_minus * P_C2
  d(P_O2)/dtime = k_b_plus * Ca_SS^mCa * P_O1 - k_b_minus * P_O2
  d(P_C2)/dtime = k_c_plus * P_O1 - k_c_minus * P_C2
  J_leak = v2 * (Ca_NSR - Cai)
  J_up = v3 * Cai^2 / (K_mup^2 + Cai^2)
  J_tr = (Ca_NSR - Ca_JSR) / tau_tr
  J_xfer = (Ca_SS - Cai) / tau_xfer
  J_htrpn = k_htrpn_plus * Cai * (HTRPN_tot - HTRPNCa) - k_htrpn_minus * HTRPNCa
  J_ltrpn = k_ltrpn_plus * Cai * (LTRPN_tot - LTRPNCa) - k_ltrpn_minus * LTRPNCa
  J_trpn = J_htrpn + J_ltrpn
  d(HTRPNCa)/dtime = J_htrpn
  d(LTRPNCa)/dtime = J_ltrpn
  Bi = 1 / (1 + CMDN_tot * K_mCMDN / (K_mCMDN + Cai)^2)
  B_SS = 1 / (1 + CMDN_tot * K_mCMDN / (K_mCMDN + Ca_SS)^2)
  B_JSR = 1 / (1 + CSQN_tot * K_mCSQN / (K_mCSQN + Ca_JSR)^2)
  d(Cai)/dtime = Bi * (J_leak + J_xfer - (J_up + J_trpn + (i_Ca_b - 2 * i_NaCa + i_p_Ca) * Am / (2 * V_myo * F)))
  d(Ca_SS)/dtime = B_SS * (J_rel * V_JSR / V_SS - J_xfer * V_myo / V_SS - i_Ca_L_Ca * Am / (2 * V_SS * F))
  d(Ca_JSR)/dtime = B_JSR * (J_tr - J_rel)
  d(Ca_NSR)/dtime = (J_up - J_leak) * V_myo / V_NSR - J_tr * V_JSR / V_NSR
Component ionic_concentrations
  values: Nai = 10.2042 mM, Nao = 140 mM, Ki = 143.727 mM, Ko = 5.4 mM, Cao = 1.8 mM
  d(Nai)/dtime = (-(i_Na + i_Na_b + i_ns_Na + i_NaCa * 3 + i_NaK * 3)) * Am / (V_myo * F)
  d(Ki)/dtime = (-(i_Ca_L_K + i_K + i_K1 + i_Kp + i_ns_K + (-i_NaK) * 2)) * Am / (V_myo * F)
  d(Ko)/dtime = (i_Ca_L_K + i_K + i_K1 + i_Kp + i_ns_K + (-i_NaK) * 2) * Am / (V_myo * F)